SRSF7 (serine/arginine-rich splicing factor 7)
Signalling relations curated in SPIKE. Organism: Homo sapiens.

Member of: Spliceosomal E Complex (complex); Ligated exon containing complex (complex); 3' end cleaved, ligated exon containing complex (complex); ATAC A Complex (complex); Spliceosomal active C complex with lariat containi (complex)
Interacts with: RNPS1 (IP) [PMID 17353931]; DUSP11 (IP) [PMID 16189514]; SF3A2 [PMID 17332742]; HNRNPK (IP) [PMID 16713569]; NXF1 (Y2H) [PMID 17036044, 17145710]